diacetyldiphenylurea bisguanylhydrazone
organism not stated, Comparative Toxicogenomics Database, MeSH C100261

Diacetyldiphenylurea bisguanylhydrazone results in decreased activity of protein:
- CHEK2 (PMID 23470866)
